GPC6 (Homo sapiens): relations recorded in Comparative Toxicogenomics Database
This database curates links between chemicals and genes. Its gene-to-gene pairs are inferred by rule, often only because both genes are linked to the same chemical, so the cited papers may not show a direct effect.

GPC6 has its expression controlled by NOG [PMID 27188386]; TGFB1 [PMID 30165855].
GPC6 is affected by 17beta-estradiol [PMID 30165855]; 17beta-hydroxy-5alpha-androstan-3-one [PMID 29581250]; 3,3',4,4',5-pentachlorobiphenyl [PMID 29947894]; 4,4'-sulfonyldiphenol [PMID 31601247]; 5-aza-2'-deoxycytidine [PMID 23300844]; Aflatoxin B2 alpha [PMID 30157460]; Arsenic [PMID 25304211]; Arsenic Trioxide [PMID 25258189]; CGP 52608 [PMID 28238834]; Lasiocarpine [PMID 32234424]; N(alpha)-methyl-L-tryptophan [PMID 31054353]; O-methyleugenol [PMID 32234424]; Resveratrol [PMID 25888808]; S-(1,2-dichlorovinyl)-L-cysteine [PMID 35811015]; aflatoxin B1 [PMID 20106945, 21641981, 27153756, 32234424]; all-trans-retinoic acid [PMID 21934132]; aristolochic acid A [PMID 33212167]; arsenite(3-) [PMID 23974009]; atrazine [PMID 22378314]; belinostat [PMID 26272509, 27188386]; benzo[a]pyrene [PMID 20106945, 20713471, 21632981, 21871943, 22316170, 26238291 and 3 more]; benzo[a]pyrene diol epoxide I [PMID 20382639, 26238291]; bisphenol A [PMID 29275510, 31601247]; butanal [PMID 26079696]; cadmium atom [PMID 35301059].
GPC6 is affected by calcitriol [PMID 21592394]; carbamazepine [PMID 25979313]; cisplatin [PMID 23300844, 27392435]; clothianidin [PMID 31626844]; cyclosporin A [PMID 20106945, 25562108, 27989131]; dexamethasone [PMID 25047013]; diethylstilbestrol [PMID 36621641]; dorsomorphin [PMID 27188386]; doxorubicin [PMID 29803840]; entinostat [PMID 26272509, 27188386]; fulvestrant [PMID 31601247]; lead(0) [PMID 28903495]; leflunomide [PMID 28988120]; lipopolysaccharide [PMID 35811015]; nickel atom [PMID 25583101]; panobinostat [PMID 26272509, 27188386]; paracetamol [PMID 21420995]; potassium chromate [PMID 22714537]; quercetin [PMID 21632981]; silicon dioxide [PMID 25895662]; sunitinib [PMID 31533062]; testosterone [PMID 21592394]; trichostatin A [PMID 24935251, 26272509, 27188386]; valproic acid [PMID 23179753, 24383497, 24935251, 25979313, 26272509, 27188386 and 1 more].
GPC6 is in a complex with RORA.